Pathway figure: Huntington's disease (HD) as an example of disrupted cysteine metabolism
Paper: Regulators of the transsulfuration pathway. Juan I Sbodio, et al. Br J Pharmacol. 2019 Feb;176(4):583-593. PMC6346075, Figure 3

Caption: Huntington's disease (HD) as an example of disrupted cysteine metabolism. In normal striatal cells, during basal conditions, the expression of CSE is controlled by the transcription factor SP1, which has binding sites in the CSE (Cth) promoter, resulting in cysteine (denoted as C) and GSH production. When cysteine becomes limiting, ATF4 is induced leading to an elevated expression of CSE as well the transporters for cystine (denoted as C–C) (System Xc−). System Xc− imports cystine, the oxidized form of cysteine, which is subsequently reduced to cysteine inside cells. Both the basal as well as ATF4‐mediated induction of CSE in response to cysteine deprivation are compromised in HD. SP1 is sequestered by mHtt, leading to diminished expression of CSE, causing an increase in ROS. Initially, ATF4 is functional, but during disease progression, a further increase in ROS prevents this response, leading to a decline in its induction. Stimulating the transsulfuration pathway via the Golgi stress response (as shown in the case of monensin, an ionophore and Golgi stressor) can protect HD cells and prolong survival.
